Activation, LXR alpha leads to Increased, De Novo FA synthesis
Key event relationship 1606, AOP-Wiki
Upstream event: Activation, LXR alpha
Downstream event: Increased, De Novo FA synthesis

Part of:
- NFE2L2/FXR activation leading to hepatic steatosis (AOP 61)